Organism: Mus musculus
Source: miRTarBase
Content: experimentally tested microRNA to target interactions; genes are those of the organism named

Weak evidence from HITS-CLIP, PMID 21258322 (1):
Eif2s1

Weak evidence from HITS-CLIP, PMID 23142080 (1):
- Kcnk6 (potassium inwardly-rectifying channel, subfamily K, member 6)

Weak evidence from HITS-CLIP, PMID 23597149 (2):
Zfp871 Mllt1

Weak evidence from HITS-CLIP, PMID 25083871 (6):
Adtrp, Cd28, Nkain3, Oxsm, Pcdh20, Ybey

microRNA: mmu-miR-331-5p
